Pathway figure: Schematic illustration depicting the major molecular mechanisms of CXCR6-mediated cardiac fibrosis in response to pressure overload
Paper: CXCR6 deficiency attenuates pressure overload-induced monocytes migration and cardiac fibrosis through downregulating TNF-α-dependent MMP9 pathway. Jia-Hong Wang, et al. Int J Clin Exp Pathol. 2014;7(10):6514-6523. PMC4230124, F5
Text mining of the figure suggests these Homo sapiens genes: CSF2RA, TNFRSF1A, TNF, MMP9
